Tosagestin (USAN/INN)
KEGG drug D06197

Properties:
* Formula: C21H24O2
* Exact mass: 308.1776
* Mol weight: 308.41

Efficacy:
* Contraceptive

Targets:
* NR3C3 (PGR)

Pathways of the targets:
* Oocyte meiosis (hsa04114)
* Progesterone-mediated oocyte maturation (hsa04914)
* Estrogen signaling pathway (hsa04915)

Classification:
* Target-based classification of drugs > Nuclear receptors > Estrogen like receptors > 3-Ketosteroid receptor > NR3C3 (PGR)

Comment:
* progestin
* Hormonal contraception, Hormone replacement therapy

Cross-references:
* CAS: 110072-15-6
* PubChem: 47207855
* LigandBox: D06197
